Lipoprotein biosynthesis (signal peptide cleavage) in Haemophilus influenzae (strain ATCC 51907 / DSM 11121 / KW20 / Rd)

Class: Protein modification

Member: Lipoprotein signal peptidase, gene lspA (HI_1006), UniProt P44975, EC 3.4.23.36
  Release of signal peptides from bacterial membrane prolipoproteins. Hydrolyzes -Xaa-Yaa-Zaa-|-(S,diacylglyceryl)Cys-, in which Xaa is hydrophobic (preferably Leu), and Yaa (Ala or Ser) and Zaa (Gly or Ala) have small, neutral side chains.
  Location: Cell inner membrane; Multi-pass membrane protein
  Function: This protein specifically catalyzes the removal of signal peptides from prolipoproteins.
  Evidence for the pathway: by sequence model
